MNXR181910: aldehyde dehydrogenase [NAD(P)+]

Reaction: NADH + (11E,13Z)-icosa-11,14-dienoate = abieta-7,13-dien-18-al + NAD(+) + H2O
Not balanced or not checked.
Compounds:
- NADH (MNXM10; chebi:57945), C21H27N7O14P2, charge -2, SMILES NC(=O)C1=CN([C@@H]2O[C@H](COP(=O)([O-])OP(=O)([O-])OC[C@H]3O[C@@H](N4C=NC5=C4N=CN=C5N)[C@H](O)[C@@H]3O)[C@@H](O)[C@H]2O)C=CC1
- (11E,13Z)-icosa-11,14-dienoate (MNXM30419; metacycM:CPD-9844), C20H35O2, charge -1, SMILES CCCCCC/C=C\C=C\CCCCCCCCCC(=O)[O-]
- abieta-7,13-dien-18-al (MNXM490943; chebi:29509), C20H30O, charge 0, SMILES CC(C)C1=CC2=CC[C@@H]3[C@](C)(CCC[C@@]3(C)C=O)[C@H]2CC1
- NAD(+) (MNXM8; chebi:57540), C21H26N7O14P2, charge -1, SMILES NC(=O)C1=CC=C[N+]([C@@H]2O[C@H](COP(=O)([O-])OP(=O)([O-])OC[C@H]3O[C@@H](N4C=NC5=C4N=CN=C5N)[C@H](O)[C@@H]3O)[C@@H](O)[C@H]2O)=C1
- H2O (WATER; mnx:WATER), H2O, charge 0, SMILES [H]O[H]
EC numbers: 1.2.1.5 (aldehyde dehydrogenase [NAD(P)(+)])

The same reaction in each source database:
- ModelSEED rxn36600 (aldehyde dehydrogenase [NAD(P)+]; ALDEHYDE-DEHYDROGENASE-NADORNOP+-RXN.c.metaexp.CPD-8693_CPD-9844_NAD_NADH; ALDH; aldehyde:NAD(P)+ oxidoreductase): H2O + NAD + 4 H+ + Abietal = NADH + (11E,13Z)-eicosadienoate
